Organism: Legionella pneumophila (strain Paris)

Member: Glycerol-3-phosphate dehydrogenase [NAD(P)+], gene gpsA (lpp2257), UniProt Q5X2Y0, EC 1.1.1.94
  dihydroxyacetone phosphate + NADH + H(+) => sn-glycerol 3-phosphate + NAD(+) [RHEA:11092]
  dihydroxyacetone phosphate + NADPH + H(+) => sn-glycerol 3-phosphate + NADP(+) [RHEA:11096]
  Location: Cytoplasm
  Function: Catalyzes the reduction of the glycolytic intermediate dihydroxyacetone phosphate (DHAP) to sn-glycerol 3-phosphate (G3P), the key precursor for phospholipid synthesis.
  Evidence for the pathway: by sequence model

Pathway: glycerophospholipid metabolism (membrane lipid metabolism) in Legionella pneumophila (strain Paris).
